Vabicaserin hydrochloride (USAN)
KEGG drug D06660
Also called: SCA 136

## Properties
  Formula: C15H20N2. HCl
  Exact mass: 264.1393
  Mol weight: 264.79

## Efficacy
  Antipsychotic, Serotonin receptor agonist

## Targets
  HTR2C

## Pathways of the targets
  Neuroactive ligand-receptor interaction (hsa04080)
  Serotonergic synapse (hsa04726)

## Classification
  Target-based classification of drugs > G Protein-coupled receptors > Rhodopsin family > Serotonin > HTR2C

## Comment
  Treatment of schizophrenia

## Cross-references
  CAS: 620948-34-7
  PubChem: 47208311
  LigandBox: D06660
